Relations of Homo sapiens ADCY5 in HumanCyc, through Pathway Commons
Pathway Commons derived these pairs by rule from the database's reactions. Any PMIDs belong to those reactions, and may not test the pair.

ADCY5 catalyses a step that follows the step catalysed by ATP5F1A [PMID 12110673]; ATP5F1B [PMID 12110673]; ATP5F1C [PMID 12110673]; ATP5F1D [PMID 12110673]; ATP5F1E [PMID 12110673]; ATP5MC1 [PMID 12110673]; ATP5MC2 [PMID 12110673]; ATP5MC3 [PMID 12110673]; ATP5ME [PMID 12110673]; ATP5MF [PMID 12110673]; ATP5MG [PMID 12110673]; ATP5PB [PMID 12110673]; ATP5PD [PMID 12110673]; ATP5PF [PMID 12110673]; ATP5PO [PMID 12110673]; ATP6V0A1 [PMID 9572882, 9916796, 10888887, 18157129, 18632794, 19113919]; ATP6V0B [PMID 9572882, 9916796, 10888887, 18157129, 18632794, 19113919]; ATP6V0C [PMID 9572882, 9916796, 10888887, 18157129, 18632794, 19113919]; ATP6V0D1 [PMID 9572882, 9916796, 10888887, 18157129, 18632794, 19113919]; ATP6V0E1 [PMID 9572882, 9916796, 10888887, 18157129, 18632794, 19113919]; ATP6V1A [PMID 9572882, 9916796, 10888887, 18157129, 18632794, 19113919]; ATP6V1B2 [PMID 9572882, 9916796, 10888887, 18157129, 18632794, 19113919]; ATP6V1C1 [PMID 9572882, 9916796, 10888887, 18157129, 18632794, 19113919]; ATP6V1D [PMID 9572882, 9916796, 10888887, 18157129, 18632794, 19113919]; ATP6V1E1 [PMID 9572882, 9916796, 10888887, 18157129, 18632794, 19113919].
ADCY5 catalyses a step that follows the step catalysed by ATP6V1F [PMID 9572882, 9916796, 10888887, 18157129, 18632794, 19113919]; ATP6V1G1 [PMID 9572882, 9916796, 10888887, 18157129, 18632794, 19113919]; ATP6V1H [PMID 9572882, 9916796, 10888887, 18157129, 18632794, 19113919]; ATPAF1 [PMID 12110673]; ATPAF2 [PMID 12110673]; MT-ATP6 [PMID 12110673]; MT-ATP8 [PMID 12110673]; NUDT10 [PMID 12121577]; NUDT11 [PMID 12121577]; NUDT5 [PMID 27257257]; PKLR [PMID 1427768, 1677768, 1896471, 2001286, 2040271, 2114169 and 40 more]; PKM [PMID 1427768, 1677768, 1854723, 1896471, 2001286, 2040271 and 41 more]; VDAC1; VDAC2; VDAC3; VPS9D1 [PMID 12110673].
ADCY5 controls consumption of ATP(4-) [PMID 1427768, 1677768, 2001286, 2114169, 3104109, 6328915 and 32 more].
ADCY5 controls production of 3',5'-cyclic AMP(1-) [PMID 1427768, 1677768, 2001286, 2114169, 3104109, 6328915 and 32 more].